New molecular insights into peripheral T cell lymphomas
New molecular insights into peripheral T cell lymphomas. Stefano A. Pileri, et al. J Clin Invest. 2012 Oct 1;122(10):3448-3455. PMC3461903, F2

Notably, different key points of PDGFR signaling can be the object of pharmacological inhibition. First, PDGFRs can be directly blocked by TKIs. Second, the immediate downstream JAK/STAT pathway, SRC kinase and PI3K can be selectively disrupted. Finally, in cases retaining NF-κB activity (around 30% of PTCL-NOSs), different molecules might be targeted. Adapted with permission from Expert Review of Hematology ().

Automatic matches of the figure's words to Homo sapiens gene names (unchecked): PDGFB, PDGFA, PDGFRB, PDGFRA, CAT, TYK2, JAK2, JAK1, AN, GRB2, HRAS, STAT3, STAT6, STAT1
